Pathway: protein pupylation
Organism: Mycolicibacterium smegmatis (strain ATCC 700084 / mc(2)155) (Mycobacterium smegmatis)

Class: Protein modification

Member: Pup--protein ligase, gene pafA (MSMEG_3890), UniProt A0QZ42, EC 6.3.1.19
  ATP + [prokaryotic ubiquitin-like protein]-L-glutamate + [protein]-L-lysine = ADP + phosphate + N(6)-([prokaryotic ubiquitin-like protein]-gamma-L-glutamyl)-[protein]-L-lysine. PMID:20025664
